Reaction: 2 NADP+ + Coenzyme A + (R)-Mevalonate <-> 2 H+ + 2 NADPH + 3-Hydroxy-3-methylglutaryl-CoA (SABIO-RK)

Arachis hypogaea: hydroxymethylglutaryl-CoA reductase (NADPH) (EC 1.1.1.34). Source: Mevalonate-metabolizing enzymes in Arachis hypogaea (PMID 2528059).
  NADPH + H+ + 3-Hydroxy-3-methylglutaryl-CoA => Coenzyme A + (R)-Mevalonate + NADP+; tissue seedling; rate law Michaelis-Menten; pH 7.5, 37 °C; concentration(3-Hydroxy-3-methylglutaryl-CoA) 0 to 0.0003 M, concentration(unknown compound) 0.75 mg/ml, Km(3-Hydroxy-3-methylglutaryl-CoA) 6.7e-05 M, Vmax 7.778e-09 mol s^-1 g^-1
  H+ + NADPH + 3-Hydroxy-3-methylglutaryl-CoA => Coenzyme A + NADP+ + (R)-Mevalonate; tissue seedling; rate law Michaelis-Menten; pH 7.5, 37 °C; Km(NADPH) 0.0005 M, concentration(unknown compound) 0.75 mg/ml, Vmax 7.778e-09 mol s^-1 g^-1
Enterococcus faecalis: hydroxymethylglutaryl-CoA reductase (NADPH) (EC 1.1.1.34), EF_1364 (Q835L3), mvaE (Q9FD70). Source: Enterococcus faecalis acetoacetyl-coenzyme A thiolase/3-hydroxy-3-methylglutaryl-coenzyme A reductase, a dual-function protein of isopentenyl diphosphate biosynthesis (PMID 11914342).
  NADPH + 3-Hydroxy-3-methylglutaryl-CoA => (R)-Mevalonate + NADP+ + Coenzyme A; recombinant; pH 6.5, 37 °C; Km(3-Hydroxy-3-methylglutaryl-CoA) 2e-05 M, concentration(3-Hydroxy-3-methylglutaryl-CoA) 0.001 M, concentration(NADPH) 0.0004 M, Vmax 3.333e-05 katal g^-1, Km(NADPH) 3e-05 M
Enterococcus faecalis: hydroxymethylglutaryl-CoA reductase (NADPH) (EC 1.1.1.34), mvaE (Q9FD70), EF_1364 (Q835L3). Source: Enterococcus faecalis acetoacetyl-coenzyme A thiolase/3-hydroxy-3-methylglutaryl-coenzyme A reductase, a dual-function protein of isopentenyl diphosphate biosynthesis (PMID 11914342).
  NADP+ + Coenzyme A + (R)-Mevalonate => 3-Hydroxy-3-methylglutaryl-CoA + NADPH; recombinant; pH 9.3, 37 °C; concentration((R)-Mevalonate) 0.0045 M, concentration(NADP+) 0.003 M, Km(NADP+) 0.00025 M, Vmax 2e-05 katal g^-1, Km(Coenzyme A) 0.00023 M, concentration(Coenzyme A) 0.0015 M, Km((R)-Mevalonate) 0.001 M
  3-Hydroxy-3-methylglutaryl-CoA + NADPH => Coenzyme A + NADP+ + (R)-Mevalonate; inhibited by Fluvastatin; rate law Competitive inhibition; recombinant; pH 6.5, 37 °C; concentration(NADPH) 0.0004 M, concentration(3-Hydroxy-3-methylglutaryl-CoA) 5e-05 to 0.001 M, concentration(Fluvastatin) 0 to 0.0005 M, Ki(Fluvastatin) 0.0005 M
Homo sapiens: hydroxymethylglutaryl-CoA reductase (NADPH) (EC 1.1.1.34), HMGCR (P04035). Source: 3-Hydroxy-3-methylglutaryl coenzyme a reductase activity in liver of athymic mice with or without an implanted human carcinoma (PMID 10392455).
  3-Hydroxy-3-methylglutaryl-CoA + H+ + NADPH => Coenzyme A + NADP+ + (R)-Mevalonate; tissue lung mucoepidermoid carcinoma; rate law Michaelis-Menten; pH 7.4, 37 °C; concentration(3-Hydroxy-3-methylglutaryl-CoA) 8.8e-05 to 0.000528 M, Vmax 1.267e-09 ± 1.667e-11 mol s^-1 g^-1, concentration(unknown compound) 0.2 to 1.1 mg/ml, Km(3-Hydroxy-3-methylglutaryl-CoA) 1.01e-05 ± 4e-07 M
  NADPH + 3-Hydroxy-3-methylglutaryl-CoA + H+ => (R)-Mevalonate + Coenzyme A + NADP+; tissue lung mucoepidermoid carcinoma; rate law Michaelis-Menten; pH 7.4, 37 °C; Vmax 1.25e-09 ± 1.667e-11 mol s^-1 g^-1, Km(3-Hydroxy-3-methylglutaryl-CoA) 1.39e-05 ± 2.6e-06 M, concentration(3-Hydroxy-3-methylglutaryl-CoA) 8.8e-05 to 0.000528 M, concentration(unknown compound) 0.2 to 1.1 mg/ml
Mesocricetus auratus: hydroxymethylglutaryl-CoA reductase (NADPH) (EC 1.1.1.34).
  NADPH + H+ + 3-Hydroxy-3-methylglutaryl-CoA => NADP+ + Coenzyme A + (R)-Mevalonate; recombinant; pH 6.5, 37 °C; concentration(NADPH) 0 to 0.00027 M, Km(3-Hydroxy-3-methylglutaryl-CoA) 0.022 ± 0.004 M, Km(NADPH) 0.042 ± 0.006 M, concentration(3-Hydroxy-3-methylglutaryl-CoA) 0 to 0.00027 M
Mus musculus: hydroxymethylglutaryl-CoA reductase (NADPH) (EC 1.1.1.34), Hmgcr (Q01237). Source: 3-Hydroxy-3-methylglutaryl coenzyme a reductase activity in liver of athymic mice with or without an implanted human carcinoma (PMID 10392455).
  NADPH + 3-Hydroxy-3-methylglutaryl-CoA + H+ => Coenzyme A + (R)-Mevalonate + NADP+; tissue heart; rate law Michaelis-Menten; pH 7.4, 37 °C; concentration(3-Hydroxy-3-methylglutaryl-CoA) 8.8e-05 to 0.000528 M, Km(3-Hydroxy-3-methylglutaryl-CoA) 1.43e-05 ± 9e-07 M, concentration(unknown compound) 0.2 to 1.1 mg/ml, Vmax 2.383e-09 ± 1.667e-11 mol s^-1 g^-1
  3-Hydroxy-3-methylglutaryl-CoA + H+ + NADPH => Coenzyme A + (R)-Mevalonate + NADP+; tissue liver; rate law Michaelis-Menten; pH 7.4, 37 °C; Km(3-Hydroxy-3-methylglutaryl-CoA) 2.42e-05 ± 2.3e-06 M, Vmax 1.042e-08 ± 1.333e-10 mol s^-1 g^-1, concentration(unknown compound) 0.2 to 1.1 mg/ml, concentration(3-Hydroxy-3-methylglutaryl-CoA) 8.8e-05 to 0.000528 M
  H+ + NADPH + 3-Hydroxy-3-methylglutaryl-CoA => NADP+ + Coenzyme A + (R)-Mevalonate; tissue liver; rate law Michaelis-Menten; pH 7.4, 37 °C; concentration(3-Hydroxy-3-methylglutaryl-CoA) 8.8e-05 to 0.000528 M, Km(3-Hydroxy-3-methylglutaryl-CoA) 1.51e-05 ± 1.1e-06 M, concentration(unknown compound) 0.2 to 1.1 mg/ml, Vmax 2.6e-09 ± 1.667e-11 mol s^-1 g^-1
  NADPH + H+ + 3-Hydroxy-3-methylglutaryl-CoA => Coenzyme A + (R)-Mevalonate + NADP+; tissue liver; rate law Michaelis-Menten; pH 7.4, 37 °C; concentration(3-Hydroxy-3-methylglutaryl-CoA) 8.8e-05 to 0.000528 M, concentration(unknown compound) 0.2 to 1.1 mg/ml, Km(3-Hydroxy-3-methylglutaryl-CoA) 1.89e-05 ± 4.3e-06 M, Vmax 1.282e-08 ± 3.167e-10 mol s^-1 g^-1
Trypanosoma cruzi: hydroxymethylglutaryl-CoA reductase (NADPH) (EC 1.1.1.34).
  NADPH + 3-Hydroxy-3-methylglutaryl-CoA + H+ => Coenzyme A + (R)-Mevalonate + NADP+; rate law Michaelis-Menten; pH 6.8, 30 °C; concentration(3-Hydroxy-3-methylglutaryl-CoA) 2e-05 to 0.0001 M, Vmax 6.5e-08 ± 3.333e-09 mol s^-1 g^-1, concentration(NADPH) 0.003 M, Km(3-Hydroxy-3-methylglutaryl-CoA) 2.8e-05 ± 3e-06 M
  NADPH + 3-Hydroxy-3-methylglutaryl-CoA + H+ => NADP+ + (R)-Mevalonate + Coenzyme A; rate law Michaelis-Menten; pH 6.8, 30 °C; Km(NADPH) 3.7e-05 ± 4e-06 M, Vmax 6.5e-08 ± 3.333e-09 mol s^-1 g^-1, concentration(NADPH) 1.5e-05 to 0.0001 M, concentration(3-Hydroxy-3-methylglutaryl-CoA) 8e-05 M
  NADPH + H+ + 3-Hydroxy-3-methylglutaryl-CoA => (R)-Mevalonate + NADP+ + Coenzyme A; rate law Competitive inhibition; pH 6.8, 30 °C; Km(3-Hydroxy-3-methylglutaryl-CoA) 2.8e-05 ± 3e-06 M, concentration(NADPH) 0.003 M, concentration(3-Hydroxy-3-methylglutaryl-CoA) 2e-05 to 0.0001 M, Ki(Lovastatin) 2.3e-08 M, concentration(Lovastatin) 0 to 6e-08 M, Vmax 6.5e-08 ± 3.333e-09 mol s^-1 g^-1
  3-Hydroxy-3-methylglutaryl-CoA + H+ + NADPH => NADP+ + Coenzyme A + (R)-Mevalonate; rate law Noncompetitive inhibition; pH 6.8, 30 °C; concentration(3-Hydroxy-3-methylglutaryl-CoA) 8e-05 M, Km(3-Hydroxy-3-methylglutaryl-CoA) 2.8e-05 ± 3e-06 M, Vmax 6.5e-08 ± 3.333e-09 mol s^-1 g^-1, concentration(Lovastatin) 0 to 3e-08 M, concentration(NADPH) 1.5e-05 to 0.0001 M, Ki(Lovastatin) 2.9e-08 M